Organism: Idiomarina loihiensis (strain ATCC BAA-735 / DSM 15497 / L2-TR)

Sub-pathway: D-glyceraldehyde 3-phosphate and acetaldehyde from 2-deoxy-alpha-D-ribose 1-phosphate
Step 1 of 2: Phosphopentomutase, gene deoB (IL1881), UniProt Q5QXT9, EC 5.4.2.7
  2-deoxy-alpha-D-ribose 1-phosphate = 2-deoxy-D-ribose 5-phosphate [RHEA:27658]
  alpha-D-ribose 1-phosphate = D-ribose 5-phosphate [RHEA:18793]
  Cofactors: Mn(2+)
  Location: Cytoplasm
  Evidence for the pathway: by sequence model

Pathway: 2-deoxy-D-ribose 1-phosphate degradation (carbohydrate degradation) in Idiomarina loihiensis (strain ATCC BAA-735 / DSM 15497 / L2-TR).
